Candidate Homo sapiens genes, from OCR of the figure and alias matching: MTHFR, HLA-DRB1, CBS

Caption: Metabolic pathways and structure of SAM and SAH. (a) All SAM and SAH derive from the methionine cycle, which relies on the availability of the water-soluble vitamins B6 (pyridoxal phosphate), B9 (folate), and B12 (cobalamin) that serve as enzyme cofactors. The methylation of methionine by methionine adenosyl transferase (MAT) produces SAM. In reactions catalysed by methyltransferases, SAM transfers methyl groups to a variety of acceptors that include nucleic acids, proteins, and neurotransmitter precursors. The demethylation of SAM yields SAH, which undergoes reversible conversion to homocysteine by SAH hydrolase (SAHH). Homocysteine can undergo remethylation via methionine synthase (MS), an enzyme that utilises both B9 (specifically, N5-methyltetrahydrofolate, synthesised by 5,10-methylentetrahydrofolate reductase, MTHFR) and B12 as cofactors, or by entering the transsulfuration pathway to produce cystathionine for downstream glutathione biosynthesis in a reaction catalysed by B6-dependent cystathionine β-synthase (CBS). (b) The structure of SAM and SAH. The strong electrophilic property of the sulfur-linked methyl group in SAM is exploited by methyltransferases to facilitate the methylation of a variety of nucleophile-containing substrates, thereby forming SAH as a product. While methyl group transfer is the most-studied group donation, SAM is also a source of other groups, such as amino, aminoalkyl, and ribosyl moieties [].
Paper: Analysis of S-Adenosylmethionine and S-Adenosylhomocysteine: Method Optimisation and Profiling in Healthy Adults upon Short-Term Dietary Intervention. Aida Corrillero Bravo, et al. Metabolites. 2022 May;12(5):373. PMC9143066, F1
Pathway figure: Analysis of S-Adenosylmethionine and S-Adenosylhomocysteine: Method Optimisation and Profiling in Healthy Adults upon Short-Term Dietary Intervention
